A compound

Properties
- Formula: C7H15N3O2
- Exact mass: 173.1164
- Mol weight: 173.21

The compound described above: Indospicine
KEGG compound C08288
Also called: L-Indospicine

Cross-references
- CAS: 16377-00-7
- PubChem: 10486
- KNApSAcK: C00001373
- NIKKAJI: J16.050D
